SMTNL2: innate immunity interactions
Curated in InnateDB. Organism: Homo sapiens.

APP physically associates with SMTNL2 (physical association). protein array, PMID 21832049